MNXR100711: Heparan-glucosaminide N-acetyltransferase, lysosomal

Reaction: acetyl-CoA (MNXM1104266) [side 1] + Heparan sulfate, degradation product 13 (MNXM11757) [side 2] = Heparan sulfate, degradation product 14 (MNXM11758) [side 2] + CoA (MNXM727276) [side 1]
Not balanced or not checked. Transport between compartments.

The same reaction in each source database:
- BiGG HSAT3ly (Heparan-glucosaminide N-acetyltransferase, lysosomal): Coenzyme A [cytosol] + H+ [lysosome] + Heparan sulfate, degradation product 14 [lysosome] = Acetyl-CoA [cytosol] + Heparan sulfate, degradation product 13 [lysosome]
